Benzyl thiocyanate (cpd01731) in ModelSEED biochemistry

formula C8H7NS, charge 0, mass 149.0; SMILES N#CSCc1ccccc1; InChIKey ABNDFSOIUFLJAH-UHFFFAOYSA-N

Synonyms: Solvat 14; Thiocyanic acid benzyl ester; Thiocyanic acid, phenylmethyl ester; Tropeolin; alpha-Thiocyanatotoluene; benzylthiocyanate; thiocyanatomethyl)benzene

KEGG C02660; MetaCyc CPD-65; ChEBI 16017

Formed in:
- benzylglucosinolate aglycone => Sulfate + Benzyl thiocyanate (rxn22322, EC 4.99.1.M6)
Consumed in:
- Benzyl thiocyanate <=> Benzyl isothiocyanate (rxn02818, EC 5.99.1.1)